Dianteisopentadecanoylphosphatidylglycerol (cpd15726) in ModelSEED biochemistry

formula C36H70O10P, charge -1, mass 693.0

Formed in:
- H2O + Dianteisopentadecanoylphosphatidylglycerophosphate <=> Phosphate + H+ + Dianteisopentadecanoylphosphatidylglycerol (rxn10269, EC 3.1.3.27)
Consumed in:
- 0.01816 phosphatidylethanolamine ditetradecanoyl + 0.07327 phosphatidylethanolamine dihexadecanoyl + 0.02483 phosphatidylethanolamine dioctadecanoyl + 0.005699 Phosphatidylglycerol ditetradecanoyl + 0.02308 Phosphatidylglycerol dihexadecanoyl + 0.007846 Phosphatidylglycerol dioctadecanoyl + 0.05369 Diisoheptadecanoylphosphatidylethanolamine + 0.1262 Dianteisoheptadecanoylphosphatidylethanolamine + 0.008684 Diisotetradecanoylphosphatidylethanolamine + 0.1459 Diisopentadecanoylphosphatidylethanolamine + 0.2473 Dianteisopentadecanoylphosphatidylethanolamine + 0.0341 Diisohexadecanoylphosphatidylethanolamine + 0.008709 Triglucosyl-1,2 dipalmitoylglycerol + 0.002095 Triglucosyl-1,2 dimyristoylglycerol + 0.003029 Triglucosyl-1,2 distearoylglycerol + 0.006468 Triglucosyl-1,2 diisoheptadecanoylglycerol + 0.0152 Triglucosyl-1,2 dianteisoheptadecanoylglycerol + 0.001002 Triglucosyl-1,2 diisotetradecanoylglycerol + 0.0171 Triglucosyl-1,2 diisopentadecanoylglycerol + 0.02897 Triglucosyl-1,2 dianteisopentadecanoylglycerol + 0.004053 Triglucosyl-1,2 diisohexadecanoylglycerol + 0.01694 Diisoheptadecanoylphosphatidylglycerol + 0.03982 Dianteisoheptadecanoylphosphatidylglycerol + 0.002726 Diisotetradecanoylphosphatidylglycerol + 0.04589 Diisopentadecanoylphosphatidylglycerol + 0.07776 Dianteisopentadecanoylphosphatidylglycerol + 0.01074 Diisohexadecanoylphosphatidylglycerol + 0.01447 Diglucosyl-1,2 dipalmitoylglycerol + 0.003517 Diglucosyl-1,2 dimyristoylglycerol + 0.004989 Diglucosyl-1,2 distearoylglycerol + 0.0107 Diglucosyl-1,2 diisoheptadecanoylglycerol + 0.02515 Diglucosyl-1,2 dianteisoheptadecanoylglycerol + 0.001682 Diglucosyl-1,2 diisotetradecanoylglycerol + 0.02855 Diglucosyl-1,2 diisopentadecanoylglycerol + 0.04838 Diglucosyl-1,2 dianteisopentadecanoylglycerol + 0.006735 Diglucosyl-1,2 diisohexadecanoylglycerol + 0.01119 Monoglucosyl-1,2 dipalmitoylglycerol + 0.00276 Monoglucosyl-1,2 dimyristoylglycerol + 0.003807 Monoglucosyl-1,2 distearoylglycerol + 0.008216 Monoglucosyl-1,2 diisoheptadecanoylglycerol + 0.01931 Monoglucosyl-1,2 dianteisoheptadecanoylglycerol + 0.00132 Monoglucosyl-1,2 diisotetradecanoylglycerol + 0.02224 Monoglucosyl-1,2 diisopentadecanoylglycerol + 0.03768 Monoglucosyl-1,2 dianteisopentadecanoylglycerol + 0.005208 Monoglucosyl-1,2 diisohexadecanoylglycerol + 0.002845 Palmitoyllysylphophatidylglycerol + 0.0006934 Myristoyllysylphophatidylglycerol + 0.0009777 Stearoyllysylphophatidylglycerol + 0.0021 Isoheptadecanoyllysylphophatidylglycerol + 0.004935 Anteisoheptadecanoyllysylphophatidylglycerol + 0.0003316 Isotetradecanoyllysylphophatidylglycerol + 0.005621 Isopentadecanoyllysylphophatidylglycerol + 0.009523 Anteisopentadecanoyllysylphophatidylglycerol + 0.001324 Isohexadecanoyllysylphophatidylglycerol + 0.0005977 Palmitoylcardiolipin (B. subtilis) + 0.0001484 Myristoylcardiolipin (B. subtilis) + 0.0002022 Stearoylcardiolipin (B. subtilis) + 0.0004375 Isoheptadecanoylcardiolipin (B. subtilis) + 0.001028 Anteisoheptadecanoylcardiolipin (B. subtilis) + 0.001192 Isopentadecanoylcardiolipin (B. subtilis) + 0.002019 Anteisopentadecanoylcardiolipin (B. subtilis) + 0.0002781 Isohexadecanoylcardiolipin (B. subtilis) <=> Lipid composition of B. subtilis (rxn10201)
- ATP + L-Lysine + Dianteisopentadecanoylphosphatidylglycerol <=> PPi + AMP + Anteisopentadecanoyllysylphophatidylglycerol (rxn10332)
- 2 Dianteisopentadecanoylphosphatidylglycerol <=> Glycerol + Anteisopentadecanoylcardiolipin (B. subtilis) (rxn10341)
- 6.06e-05 phosphatidylethanolamine ditetradecanoyl + 5.57e-05 phosphatidylethanolamine dihexadecanoyl + 5.15e-05 phosphatidylethanolamine dioctadecanoyl + 5.78e-05 Phosphatidylglycerol ditetradecanoyl + 5.33e-05 Phosphatidylglycerol dihexadecanoyl + 4.95e-05 Phosphatidylglycerol dioctadecanoyl + 5.35e-05 Diisoheptadecanoylphosphatidylethanolamine + 5.35e-05 Dianteisoheptadecanoylphosphatidylethanolamine + 6.06e-05 Diisotetradecanoylphosphatidylethanolamine + 5.8e-05 Diisopentadecanoylphosphatidylethanolamine + 5.8e-05 Dianteisopentadecanoylphosphatidylethanolamine + 5.57e-05 Diisohexadecanoylphosphatidylethanolamine + 5.14e-05 Diisoheptadecanoylphosphatidylglycerol + 5.14e-05 Dianteisoheptadecanoylphosphatidylglycerol + 5.78e-05 Diisotetradecanoylphosphatidylglycerol + 5.55e-05 Diisopentadecanoylphosphatidylglycerol + 5.55e-05 Dianteisopentadecanoylphosphatidylglycerol + 5.33e-05 Diisohexadecanoylphosphatidylglycerol + 2.85e-05 Palmitoylcardiolipin (B. subtilis) + 3.11e-05 Myristoylcardiolipin (B. subtilis) + 2.63e-05 Stearoylcardiolipin (B. subtilis) + 2.74e-05 Isoheptadecanoylcardiolipin (B. subtilis) + 2.74e-05 Anteisoheptadecanoylcardiolipin (B. subtilis) + 2.97e-05 Isopentadecanoylcardiolipin (B. subtilis) + 2.97e-05 Anteisopentadecanoylcardiolipin (B. subtilis) + 2.85e-05 Isohexadecanoylcardiolipin (B. subtilis) <=> Generic lipid content (rxn11921)
- 0.0006676 Dianteisoheptadecanoylphosphatidylglycerol + 0.0007215 Dianteisopentadecanoylphosphatidylglycerol <=> Anteisobranched phosphatidylglycerol (rxn12470)
- 0.0115188 Phosphatidylglycerol ditetradecanoyl + 0.0466491 Phosphatidylglycerol dihexadecanoyl + 0.0158583 Phosphatidylglycerol dioctadecanoyl + 0.0176025 Triglucosyl-1,2 dipalmitoylglycerol + 0.00423439 Triglucosyl-1,2 dimyristoylglycerol + 0.00612218 Triglucosyl-1,2 distearoylglycerol + 0.0130731 Triglucosyl-1,2 diisoheptadecanoylglycerol + 0.0307221 Triglucosyl-1,2 dianteisoheptadecanoylglycerol + 0.00202523 Triglucosyl-1,2 diisotetradecanoylglycerol + 0.0345623 Triglucosyl-1,2 diisopentadecanoylglycerol + 0.0585539 Triglucosyl-1,2 dianteisopentadecanoylglycerol + 0.00819188 Triglucosyl-1,2 diisohexadecanoylglycerol + 0.0342389 Diisoheptadecanoylphosphatidylglycerol + 0.0804838 Dianteisoheptadecanoylphosphatidylglycerol + 0.00550976 Diisotetradecanoylphosphatidylglycerol + 0.0927524 Diisopentadecanoylphosphatidylglycerol + 0.157168 Dianteisopentadecanoylphosphatidylglycerol + 0.0217076 Diisohexadecanoylphosphatidylglycerol + 0.0292466 Diglucosyl-1,2 dipalmitoylglycerol + 0.00710852 Diglucosyl-1,2 dimyristoylglycerol + 0.0100837 Diglucosyl-1,2 distearoylglycerol + 0.0216267 Diglucosyl-1,2 diisoheptadecanoylglycerol + 0.0508329 Diglucosyl-1,2 dianteisoheptadecanoylglycerol + 0.00339964 Diglucosyl-1,2 diisotetradecanoylglycerol + 0.057705 Diglucosyl-1,2 diisopentadecanoylglycerol + 0.0977851 Diglucosyl-1,2 dianteisopentadecanoylglycerol + 0.0136127 Diglucosyl-1,2 diisohexadecanoylglycerol + 0.0226171 Monoglucosyl-1,2 dipalmitoylglycerol + 0.00557848 Monoglucosyl-1,2 dimyristoylglycerol + 0.00769467 Monoglucosyl-1,2 distearoylglycerol + 0.0166061 Monoglucosyl-1,2 diisoheptadecanoylglycerol + 0.0390292 Monoglucosyl-1,2 dianteisoheptadecanoylglycerol + 0.00266797 Monoglucosyl-1,2 diisotetradecanoylglycerol + 0.0449513 Monoglucosyl-1,2 diisopentadecanoylglycerol + 0.0761584 Monoglucosyl-1,2 dianteisopentadecanoylglycerol + 0.0105264 Monoglucosyl-1,2 diisohexadecanoylglycerol + 0.00575028 Palmitoyllysylphophatidylglycerol + 0.00140149 Myristoyllysylphophatidylglycerol + 0.00197612 Stearoyllysylphophatidylglycerol + 0.0042445 Isoheptadecanoyllysylphophatidylglycerol + 0.00997457 Anteisoheptadecanoyllysylphophatidylglycerol + 0.000670226 Isotetradecanoyllysylphophatidylglycerol + 0.0113611 Isopentadecanoyllysylphophatidylglycerol + 0.0192478 Anteisopentadecanoyllysylphophatidylglycerol + 0.00267606 Isohexadecanoyllysylphophatidylglycerol + 0.00120806 Palmitoylcardiolipin (B. subtilis) + 0.000299945 Myristoylcardiolipin (B. subtilis) + 0.000408685 Stearoylcardiolipin (B. subtilis) + 0.00088427 Isoheptadecanoylcardiolipin (B. subtilis) + 0.00207778 Anteisoheptadecanoylcardiolipin (B. subtilis) + 0.00240926 Isopentadecanoylcardiolipin (B. subtilis) + 0.00408078 Anteisopentadecanoylcardiolipin (B. subtilis) + 0.000562093 Isohexadecanoylcardiolipin (B. subtilis) <=> Lipid composition of B. subtilis (rxn13568)